# Ribavirin Drug Metabolism (SMP0130720, PW132388)

Organism: Homo sapiens
Category: Metabolic

## Summary
Ribavirin is a drug that is not metabolized by the human body as determined by current research and biotransformer analysis. Ribavirin passes through the liver and is then excreted from the body mainly through the kidney.

## Proteins
Solute carrier organic anion transporter family member 1B1 (SLCO1B1, Q9Y6L6)

## Compounds and other labels in the diagram
Liver; Ribavirin

## References
PMID 29126136, PMID 10358072, PMID 10601278, PMID 10644574